Text mining of the figure suggests these Homo sapiens genes: SMAD9, SMAD1, SMAD5, XIAP, TAB1, SMAD4

Caption: Working model of GAH-dependent vascular repair. In zebrafish, GAH activates BMP signaling transduction through non-Smad pathways to stimulate VEGF signaling or to activate the transcriptional levels of VEGF members via Smad1/5/9, which in turn promotes vascular development and impairment repair
Paper: Agaricus bisporus-Derived Glucosamine Hydrochloride Regulates VEGF through BMP Signaling to Promote Zebrafish Vascular Development and Impairment Repair. Jiarui Sun, et al. Life (Basel). 2023 Dec;13(12). PMC10745105, F6
Pathway figure: Working model of GAH-dependent vascular repair
